References for The Translocon-associated Protein Subunit beta (TPS-Beta) Family (TC 8.A.191)
============================================================

Chen, F., Chen, J. Wang, S. Zhang, M. Chen, X. Zhang, and Z. Wu. (2022). Overexpression of SSR2 promotes proliferation of liver cancer cells and predicts prognosis of patients with hepatocellular carcinoma. J Cell Mol Med. [Epub: Ahead of Print]